MNXR169883: reaction in the MetaNetX namespace

Reaction: reduced [NADPH--hemoprotein reductase] + prostaglandin A1 + O2 = oxidized [NADPH--hemoprotein reductase] + 20-hydroxy prostaglandin A1 + H2O
Not balanced or not checked.
Compounds:
- reduced [NADPH--hemoprotein reductase] (MNXM1090405; rheaG:11964)
- prostaglandin A1 (MNXM1108266; chebi:57398), C20H31O4, charge -1, SMILES CCCCC[C@H](O)/C=C/[C@H]1C=CC(=O)[C@@H]1CCCCCCC(=O)[O-]
- O2 (MNXM735438; chebi:15379), O2, charge 0, SMILES O=O
- oxidized [NADPH--hemoprotein reductase] (MNXM1090406; rheaG:11965)
- 20-hydroxy prostaglandin A1 (MNXM481823; chebi:136663), C20H31O5, charge -1, SMILES O=C([O-])CCCCCC[C@H]1C(=O)C=C[C@@H]1/C=C/[C@@H](O)CCCCCO
- H2O (WATER; mnx:WATER), H2O, charge 0, SMILES [H]O[H]

The same reaction in each source database:
- Rhea 52524: prostaglandin A1 + reduced [NADPH--hemoprotein reductase] + O2 = 20-hydroxy prostaglandin A1 + oxidized [NADPH--hemoprotein reductase] + H2O + H(+)
